Pathway figure: Mitochondria as a target in cancer treatment
Paper: Mitochondria as a target in cancer treatment. Yu'e Liu, et al. MedComm (2020). 2020 Sep;1(2):129-139. PMC8491233, F3

Caption: Molecule targeting the mitochondrial OXPHOS pathway. The OXPHOS pathway plays an essential role in mitochondria and tumorigenesis. Multiple small molecules have been developed to inhibit this pathway at several levels. Tigecycline inhibits translation of mitochondria mRNA into OXPHOS subunits; Gamitrinib inhibition OXPHOS assembly; Deguelin, metformin and IACS‐010759 inhibits complex I in the OXPHOS pathway, while Gboxin inhibits complex V
